L-Alanyl-L-glutamate
KEGG compound C20958

## Properties
  Formula: C8H14N2O5
  Exact mass: 218.0903
  Mol weight: 218.21

## Reactions
  L-Alanyl-D-glutamate <=> L-Alanyl-L-glutamate (R10938, EC 5.1.1.20)

## Cross-references
  PubChem: 254741419
